Malonyl-CoA biosynthesis in Helicobacter pylori (strain Shi470)

Class: Lipid metabolism

Sub-pathway: malonyl-CoA from acetyl-CoA
Step 1 of 1: Acetyl-coenzyme A carboxylase carboxyl transferase subunit alpha, gene accA (HPSH_04090), UniProt B2UTS1, EC 2.1.3.15
  N(6)-carboxybiotinyl-L-lysyl-[protein] + acetyl-CoA = N(6)-biotinyl-L-lysyl-[protein] + malonyl-CoA [RHEA:54728]
  Location: Cytoplasm
  Function: Component of the acetyl coenzyme A carboxylase (ACC) complex. First, biotin carboxylase catalyzes the carboxylation of biotin on its carrier protein (BCCP) and then the CO(2) group is transferred by the carboxyltransferase to acetyl-CoA to form malonyl-CoA.
  Evidence for the pathway: by sequence model
